FOXP3
Organism: Homo sapiens
Identifier: Q9BZS1
Protein name: Forkhead box protein P3

Regulation collected from pathway and interaction resources:
- PIM1 (Serine/threonine-protein kinase pim-1) acts on FOXP3 [PhosphoSite, REACH, RLIMS-P, Sparser, iPTMnet; PMID 25096571, 26441996, 26934497, 29093649, 31855573, 33912156]
- LCK (Tyrosine-protein kinase Lck) inhibits FOXP3 [PhosphoSite, REACH, RLIMS-P, SIGNOR, Sparser, iPTMnet; PMID 24155921, 30011797, 34768829, 26441996, 28757603]
- SMAD3 (SMAD family member 3) activates FOXP3 [SIGNOR; PMID 15367216, 19701891]
- BTRC+CUL1+SKP1 complex inhibits FOXP3 [SIGNOR; PMID 27432879]
- GSK3B (Glycogen synthase kinase-3 beta) inhibits FOXP3 [PhosphoSite, SIGNOR; PMID 27432879]
- KAT5 (Histone acetyltransferase KAT5) activates FOXP3 [BioGRID, Wang; PMID 17360565]
- STAT5A (Signal transducer and activator of transcription 5A) activates FOXP3 [SIGNOR, Wang; PMID 18270368]
- Signalling regulators without a cited paper, each activates FOXP3: CD70, HDAC1, IL2, IL27, LRRC32, STAT5B, TGFB1 [Wang]
- Signalling regulators without a cited paper, each inhibits FOXP3: IL4 [Wang]
- NFKB1 complex induces transcription of FOXP3 [ExTRI, IntAct, NTNU.Curated, TRRUST; PMID 19701891, 20064450, 20462637, 21268019, 21508258, 23178569, 24308961, 26365427]
- NFKB1+NFKB2 complex induces transcription of FOXP3 [ExTRI, IntAct, NTNU.Curated, TRRUST; PMID 19701891, 20064450, 20462637, 21268019, 21508258, 23178569, 24308961, 26365427]
- NFKB1+REL complex induces transcription of FOXP3 [ExTRI, IntAct, NTNU.Curated, TRRUST; PMID 19701891, 20064450, 20462637, 21268019, 21508258, 23178569, 24308961, 26365427]
- NFKB1+RELA complex induces transcription of FOXP3 [ExTRI, IntAct, NTNU.Curated, TRRUST; PMID 19701891, 20064450, 20462637, 21268019, 21508258, 23178569, 24308961, 26365427]
- NFKB1+RELB complex induces transcription of FOXP3 [ExTRI, IntAct, NTNU.Curated, TRRUST; PMID 19701891, 20064450, 20462637, 21268019, 21508258, 23178569, 24308961, 26365427]
- NFKB2 complex induces transcription of FOXP3 [ExTRI, IntAct, NTNU.Curated, TRRUST; PMID 19701891, 20064450, 20462637, 21268019, 21508258, 23178569, 24308961, 26365427]
- NFKB2+REL complex induces transcription of FOXP3 [ExTRI, IntAct, NTNU.Curated, TRRUST; PMID 19701891, 20064450, 20462637, 21268019, 21508258, 23178569, 24308961, 26365427]
- NFKB2+RELA complex induces transcription of FOXP3 [ExTRI, IntAct, NTNU.Curated, TRRUST; PMID 19701891, 20064450, 20462637, 21268019, 21508258, 23178569, 24308961, 26365427]
- NFKB2+RELB complex induces transcription of FOXP3 [ExTRI, IntAct, NTNU.Curated, TRRUST; PMID 19701891, 20064450, 20462637, 21268019, 21508258, 23178569, 24308961, 26365427]
- REL complex induces transcription of FOXP3 [ExTRI, IntAct, NTNU.Curated, TRRUST; PMID 19701891, 20064450, 20462637, 21268019, 21508258, 23178569, 24308961, 26365427]
- RELA complex induces transcription of FOXP3 [ExTRI, IntAct, NTNU.Curated, TRRUST; PMID 19701891, 20064450, 20462637, 21268019, 21508258, 23178569, 24308961, 26365427]
- RELA+RELB complex induces transcription of FOXP3 [ExTRI, IntAct, NTNU.Curated, TRRUST; PMID 19701891, 20064450, 20462637, 21268019, 21508258, 23178569, 24308961, 26365427]
- RELB complex induces transcription of FOXP3 [ExTRI, IntAct, NTNU.Curated, TRRUST; PMID 19701891, 20064450, 20462637, 21268019, 21508258, 23178569, 24308961, 26365427]
- REL+RELA complex induces transcription of FOXP3 [ExTRI, IntAct, NTNU.Curated, TRRUST; PMID 19701891, 20064450, 20462637, 21268019, 21508258, 23178569, 24308961, 26365427]
- REL+RELB complex induces transcription of FOXP3 [ExTRI, IntAct, NTNU.Curated, TRRUST; PMID 19701891, 20064450, 20462637, 21268019, 21508258, 23178569, 24308961, 26365427]
- SMAD3 (SMAD family member 3) induces transcription of FOXP3 [ExTRI, GOA, IntAct, KEGG, NTNU.Curated, TRRUST, DoRothEA confidence A; PMID 18157133, 19701891, 20937549, 22908322, 23243069, 25065622, 26365427]
- RELA (Transcription factor p65) induces transcription of FOXP3 [ExTRI, IntAct, NTNU.Curated, TRRUST, DoRothEA confidence D; PMID 20064450, 20462637, 21268019, 21508258, 23178569]
- DNMT1 (DNA (cytosine-5)-methyltransferase 1) represses transcription of FOXP3 [ExTRI, GEREDB, IntAct, NTNU.Curated, SIGNOR; PMID 19109157, 19454658, 23687305, 32905139]
- GATA3 (Trans-acting T-cell-specific transcription factor GATA-3) induces transcription of FOXP3 [ExTRI, IntAct; PMID 18162042, 21131965, 21965331]
- KLF10 (Krueppel-like factor 10) induces transcription of FOXP3 [ExTRI, GEREDB, IntAct, NTNU.Curated, DoRothEA confidence D; PMID 19198068, 19602726, 22896699]
- NFATC2 (Nuclear factor of activated T-cells, cytoplasmic 2) induces transcription of FOXP3 [ExTRI, HOCOMOCO, IntAct, NTNU.Curated, TRRUST, DoRothEA confidence A; PMID 16517728, 17463169, 25126782]
- REL (Proto-oncogene c-Rel) induces transcription of FOXP3 [ExTRI, GEREDB, HOCOMOCO, IntAct, NTNU.Curated, DoRothEA confidence C; PMID 20064450, 20162555, 21371435]
- CREB1 (Cyclic AMP-responsive element-binding protein 1) induces transcription of FOXP3 [ExTRI, GEREDB, IntAct, NTNU.Curated; PMID 17591856, 24298014]
- FOXO3 (Forkhead box protein O3) induces transcription of FOXP3 [ExTRI, IntAct, NTNU.Curated; PMID 20439537, 20467422]
- IRF1 (Interferon regulatory factor 1) represses transcription of FOXP3 [ExTRI, IntAct, NTNU.Curated, TRRUST, DoRothEA confidence A; PMID 18641303, 21219575]
- NFATC1 (Nuclear factor of activated T-cells, cytoplasmic 1) induces transcription of FOXP3 [IntAct, NTNU.Curated; PMID 18157133, 25126782]
- NFKB1 (Nuclear factor NF-kappa-B p105 subunit) induces transcription of FOXP3 [IntAct, TRRUST, DoRothEA confidence D; PMID 20462637, 26365427]
- RBPJ (Recombining binding protein suppressor of hairless) induces transcription of FOXP3 [ExTRI, NTNU.Curated; PMID 18777163, 24478388]
- STAT5A (Signal transducer and activator of transcription 5A) induces transcription of FOXP3 [ExTRI, KEGG, NTNU.Curated; PMID 17182565, 24298014]
- STAT6 (Signal transducer and activator of transcription 6) represses transcription of FOXP3 [ExTRI, IntAct, NTNU.Curated; PMID 18400747, 25126783]
- BCL11B (B-cell lymphoma/leukemia 11B) induces transcription of FOXP3 [ExTRI, IntAct, NTNU.Curated; PMID 21875956]
- DNMT3A (DNA (cytosine-5)-methyltransferase 3A) induces transcription of FOXP3 [IntAct; PMID 19109157]
- DNMT3B (DNA (cytosine-5)-methyltransferase 3B) induces transcription of FOXP3 [IntAct; PMID 19109157]
- EGR1 (Early growth response protein 1) induces transcription of FOXP3 [IntAct; PMID 19109157]
- ETS1 (Protein C-ets-1) induces transcription of FOXP3 [ExTRI, NTNU.Curated; PMID 20427269]
- ETS2 (Protein C-ets-2) induces transcription of FOXP3 [ExTRI, NTNU.Curated; PMID 20427269]
- EZH2 (Histone-lysine N-methyltransferase EZH2) represses transcription of FOXP3 [ExTRI, IntAct, NTNU.Curated; PMID 22896699]
- FOXO1 (Forkhead box protein O1) induces transcription of FOXP3 [IntAct; PMID 20467422]
- FOXP3 (Forkhead box protein P3) regulates transcription of FOXP3 [HTRIdb; PMID 20554955]
- HES1 (Transcription factor HES-1) induces transcription of FOXP3 [ExTRI, NTNU.Curated; PMID 18777163]
- ID3 (DNA-binding protein inhibitor ID-3) induces transcription of FOXP3 [ExTRI, NTNU.Curated; PMID 21131965]
- IKZF2 (Zinc finger protein Helios) induces transcription of FOXP3 [ExTRI, IntAct, NTNU.Curated; PMID 20226531]
- IRF7 (Interferon regulatory factor 7) induces transcription of FOXP3 [ExTRI, NTNU.Curated; PMID 23490285]
- JUN (Transcription factor Jun) induces transcription of FOXP3 [NTNU.Curated; PMID 24298014]
- JUNB (Transcription factor JunB) induces transcription of FOXP3 [ExTRI, NTNU.Curated; PMID 21371435]
- KAT2B (Histone acetyltransferase KAT2B) induces transcription of FOXP3 [IntAct; PMID 24944246]
- KLF14 (Krueppel-like factor 14) induces transcription of FOXP3 [IntAct; PMID 25750932]
- KLF2 (Krueppel-like factor 2) induces transcription of FOXP3 [IntAct; PMID 24979767]
- MBD2 (Methyl-CpG-binding domain protein 2) induces transcription of FOXP3 [IntAct; PMID 23979593]
- MECP2 (Methyl-CpG-binding protein 2) represses transcription of FOXP3 [IntAct; PMID 19109157]
- MED12 (Mediator of RNA polymerase II transcription subunit 12) induces transcription of FOXP3 [IntAct; PMID 25126782]
- MSC (Musculin) induces transcription of FOXP3 [TRRUST, DoRothEA confidence D; PMID 19561533]
- NR4A2 (Nuclear receptor subfamily 4 group A member 2) induces transcription of FOXP3 [ExTRI, NTNU.Curated; PMID 21468021]
- PGR (Progesterone receptor) represses transcription of FOXP3 [TRRUST, DoRothEA confidence D; PMID 18685848]
- RORC (Nuclear receptor ROR-gamma) represses transcription of FOXP3 [ExTRI, GOA, NTNU.Curated; PMID 20427770]
- RUNX1 (Runt-related transcription factor 1) induces transcription of FOXP3 [ExTRI, NTNU.Curated; PMID 19917773]
- RUNX3 (Runt-related transcription factor 3) induces transcription of FOXP3 [ExTRI, NTNU.Curated; PMID 19917773]
- SIN3A (Paired amphipathic helix protein Sin3a) represses transcription of FOXP3 [IntAct; PMID 24944246]
- SIRT1 (NAD-dependent protein deacetylase sirtuin-1) induces transcription of FOXP3 [TRRUST; PMID 21533107]
- SMAD2 (SMAD family member 2) induces transcription of FOXP3 [GEREDB, KEGG; PMID 20667820]
- SP1 (Transcription factor Sp1) induces transcription of FOXP3 [IntAct; PMID 19109157]
- SP3 (Transcription factor Sp3) represses transcription of FOXP3 [ExTRI, GEREDB, NTNU.Curated, TRRUST, DoRothEA confidence D; PMID 20462637]
- STAT1 (Signal transducer and activator of transcription 1-alpha/beta) induces transcription of FOXP3 [ExTRI, GEREDB, IntAct, NTNU.Curated, TRRUST, DoRothEA confidence A; PMID 19124747]
- TBP (TATA-box-binding protein) induces transcription of FOXP3 [IntAct; PMID 21131965]
- TCF3 (Transcription factor E2-alpha) induces transcription of FOXP3 [ExTRI, IntAct, NTNU.Curated; PMID 21131965]
- TET1 (Methylcytosine dioxygenase TET1) induces transcription of FOXP3 [IntAct; PMID 23979593]
- TET2 (Methylcytosine dioxygenase TET2) induces transcription of FOXP3 [IntAct; PMID 23979593]
- TFAP2A (Transcription factor AP-2-alpha) induces transcription of FOXP3 [IntAct; PMID 19109157]
- TRERF1 (Transcriptional-regulating factor 1) induces transcription of FOXP3 [ExTRI, NTNU.Curated; PMID 21480212]
- VDR (Vitamin D3 receptor) induces transcription of FOXP3 [TRRUST, DoRothEA confidence D; PMID 22529297]
- Transcription factors without a cited paper, each regulates transcription of FOXP3: SMAD4 [JASPAR, KEGG, DoRothEA confidence C]
- hsa-miR-101-3p targets the mRNA of FOXP3 [miRTarBase; PMID 33438204]
- hsa-miR-146;hsa-miR-146a targets the mRNA of FOXP3 [ncRDeathDB; PMID 25712342]
- hsa-miR-146a-3p targets the mRNA of FOXP3 [ncRDeathDB; PMID 25712342]
- hsa-miR-150 targets the mRNA of FOXP3 [miRTarBase; PMID 33723215]
- hsa-miR-31 targets the mRNA of FOXP3 [miR2Disease, miRTarBase, miRecords; PMID 19408243]
- hsa-miR-31* targets the mRNA of FOXP3 [miRecords; PMID 19408243]
- Small molecules without a cited paper, each acts on FOXP3: 126941, 41867 [CancerDrugsDB]
- Phosphorylation at Ser270 by GSK3B [PhosphoSite, SIGNOR; PMID 27432879]
- Phosphorylation at Ser274 by GSK3B [PhosphoSite, SIGNOR; PMID 27432879]
- Phosphorylation at Tyr342 by LCK [PhosphoSite, REACH, RLIMS-P, SIGNOR, Sparser; PMID 24155921, 26441996, 28757603, 30011797]
- Polyubiquitination at Lys356 by SKP1 [SIGNOR; PMID 27432879]; BTRC [SIGNOR; PMID 27432879]; CUL1 [SIGNOR; PMID 27432879]
- Phosphorylation at Ser422 by PIM1 [PhosphoSite, REACH, RLIMS-P, Sparser; PMID 25096571, 26441996, 26934497, 29093649, 31855573, 33912156]
- Binding partners, no direction known: KITLG [KEGG]; NFATC2 [HINT, HPRD, Wang; PMID 21458306, 15790681]; PRR20A [HINT, HuRI; PMID 25910212]; PRR20D [HuRI, IntAct; PMID 32296183]; PRR20E [HINT, HuRI, IntAct; PMID 25910212, 29892012, 31515488]; RBPMS [HINT, IntAct; PMID 25910212, 25416956, 29892012, 31515488]; RORA [InnateDB, Lit-BM-17; PMID 18354202]; RUNX1 [HPRD, KEGG; PMID 17377532]; SIVA1 [BioGRID, Lit-BM-17; PMID 21955384]; STUB1 [BioGRID, IntAct; PMID 33209884, 23973223]

Intercellular roles and location: intracellular
SIGNOR pathways: Chemokines PDAC